NLRP13 (Homo sapiens): relations recorded in Comparative Toxicogenomics Database

NLRP13 is affected by N(alpha)-methyl-L-tryptophan [PMID 31054353]; Resveratrol [PMID 23557933]; benzo[a]pyrene [PMID 27901495]; clothianidin [PMID 31626844]; paracetamol [PMID 22230336].